71-dihydroxychlorophyllide a (cpd32864) in ModelSEED biochemistry

formula C35H33MgN4O7, charge -1, mass 644.965; SMILES C=CC1:C(C):C2:C:C3:[N]4->[Mg]56[N]:2:C:1:C:C1:C(C(O)O):C(CC):C(:C:C2:C(C):C7:C(:C(:C:4[C@@H](CCC(=O)[O-])[C@@H]3C)C(C(=O)OC)C7=O):[N]:25):[N]:1~6

MetaCyc CPD-19759

Formed in:
- NADPH + O2 + H+ + 7-Hydroxychlorophyllide a <=> H2O + NADP + 71-dihydroxychlorophyllide a (rxn40572)
Consumed in:
- 71-dihydroxychlorophyllide a <=> H2O + Chlorophyllide b (rxn44721)